MNXR203032: ferulate hydratase/lyase

Reaction: acetate + vanillin = 3-hydroxy-3-(4-hydroxy-3-methoxyphenyl)propanoate
Mass and charge balanced.
EC numbers: 4.1.2.65 (ferulate hydratase/lyase)

The same reaction in each source database:
- KEGG R13323: 3-Hydroxy-3-(4-hydroxy-3-methoxyphenyl)propanoate <=> 4-Hydroxy-3-methoxy-benzaldehyde + Acetate
- Rhea 79439: 3-hydroxy-3-(4-hydroxy-3-methoxyphenyl)propanoate = vanillin + acetate
